MAP2K4 (mitogen-activated protein kinase kinase 4)
Homo sapiens, iPTMnet

Substrates (phosphorylation sites) (10):
- MAPK8 (mitogen-activated protein kinase 8): Y185 (HPRD); T183 (neXtProt); Y185 (neXtProt); T183 (SIGNOR); Y185 (SIGNOR); Y185 (UniProt); PMID 16153436, 18669648, 11062067, 9724739
- MAPK13 (mitogen-activated protein kinase 13): T180 (UniProt); Y182 (UniProt); PMID 9374491
- TP53 (tumor protein p53): S33 (RLIMS-P); PMID 22730327
- MAPK11 (mitogen-activated protein kinase 11): T180 (UniProt); Y182 (UniProt); PMID 15356147
- MAP2K4 (mitogen-activated protein kinase kinase 4): S257 (HPRD); T261 (HPRD); S257 (neXtProt); T261 (neXtProt); PMID 9162092
- MAPK9 (mitogen-activated protein kinase 9): Y185 (HPRD); Y185 (neXtProt); T183 (SIGNOR); Y185 (SIGNOR); Y185 (UniProt); PMID 11062067, 17761173, 22730327
- RXRA (retinoid X receptor alpha): Y249 (SIGNOR); PMID 10938283
- MAPK14 (mitogen-activated protein kinase 14): T180 (neXtProt); Y182 (neXtProt); T180 (SIGNOR); T180 (UniProt); Y182 (UniProt); PMID 7839144, 7535770, 18669648
- MAPK10 (mitogen-activated protein kinase 10): T221 (HPRD); Y223 (HPRD); T183 (HPRD); Y185 (HPRD); Y223 (neXtProt); T221 (SIGNOR); Y223 (SIGNOR); Y223 (UniProt); PMID 10715136, 19651622, 11062067, 17761173, 15911620
- MAPK12 (mitogen-activated protein kinase 12): Y185 (HPRD); T183 (neXtProt); Y185 (neXtProt); PMID 11062067, 19413330
